SIN3 complex

Organism: Homo sapiens

Subunits
Histone deacetylase 1 (HDAC1, UniProt Q13547), EC 3.5.1.98. Responsible for the deacetylation of lysine residues on the N-terminal part of the core histones (H2A, H2B, H3 and H4). Histone deacetylation gives a tag for epigenetic repression and plays an important role in transcriptional regulation, cell cycle progression and developmental events. Histone deacetylases act via the formation of large multiprotein complexes. Deacetylates SP proteins, SP1 and SP3, and regulates their function. Component of the BRG1-RB1-HDAC1 complex, which negatively regulates the CREST-mediated transcription in resting neurons. Upon calcium stimulation, HDAC1 is released from the complex and CREBBP is recruited, which facilitates transcriptional activation. Deacetylates TSHZ3 and regulates its transcriptional repressor activity. Deacetylates 'Lys-310' in RELA and thereby inhibits the transcriptional activity of NF-kappa-B. Deacetylates NR1D2 and abrogates the effect of KAT5-mediated relieving of NR1D2 transcription repression activity. Component of a RCOR/GFI/KDM1A/HDAC complex that suppresses, via histone deacetylase (HDAC) recruitment, a number of genes implicated in multilineage blood cell development. Involved in CIART-mediated transcriptional repression of the circadian transcriptional activator: CLOCK-ARNTL/BMAL1 heterodimer. Required for the transcriptional repression of circadian target genes, such as PER1, mediated by the large PER complex or CRY1 through histone deacetylation.
Histone deacetylase 2 (HDAC2, UniProt Q92769), EC 3.5.1.98. Forms transcriptional repressor complexes by associating with MAD, SIN3, YY1 and N-COR. Interacts in the late S-phase of DNA-replication with DNMT1 in the other transcriptional repressor complex composed of DNMT1, DMAP1, PCNA, CAF1. Deacetylates TSHZ3 and regulates its transcriptional repressor activity
Histone-binding protein RBBP4 (RBBP4, UniProt Q09028). Core histone-binding subunit that may target chromatin assembly factors, chromatin remodeling factors and histone deacetylases to their histone substrates in a manner that is regulated by nucleosomal DNA. Component of several complexes which regulate chromatin metabolism. These include the chromatin assembly factor 1 (CAF-1) complex, which is required for chromatin assembly following DNA replication and DNA repair; the core histone deacetylase (HDAC) complex, which promotes histone deacetylation and consequent transcriptional repression; the nucleosome remodeling and histone deacetylase complex (the NuRD complex), which promotes transcriptional repression by histone deacetylation and nucleosome remodeling; the PRC2/EED-EZH2 complex, which promotes repression of homeotic genes during development; and the NURF (nucleosome remodeling factor) complex.
Histone-binding protein RBBP7 (RBBP7, UniProt Q16576). Core histone-binding subunit that may target chromatin remodeling factors, histone acetyltransferases and histone deacetylases to their histone substrates in a manner that is regulated by nucleosomal DNA. Component of several complexes which regulate chromatin metabolism. These include the type B histone acetyltransferase (HAT) complex, which is required for chromatin assembly following DNA replication; the core histone deacetylase (HDAC) complex, which promotes histone deacetylation and consequent transcriptional repression; the nucleosome remodeling and histone deacetylase complex (the NuRD complex), which promotes transcriptional repression by histone deacetylation and nucleosome remodeling; and the PRC2/EED-EZH2 complex, which promotes repression of homeotic genes during development; and the NURF (nucleosome remodeling factor) complex.
Histone deacetylase complex subunit SAP18 (SAP18, UniProt O00422). Component of the SIN3-repressing complex. Enhances the ability of SIN3-HDAC1-mediated transcriptional repression. When tethered to the promoter, it can direct the formation of a repressive complex to core histone proteins. Auxiliary component of the splicing-dependent multiprotein exon junction complex (EJC) deposited at splice junction on mRNAs. The EJC is a dynamic structure consisting of core proteins and several peripheral nuclear and cytoplasmic associated factors that join the complex only transiently either during EJC assembly or during subsequent mRNA metabolism. Component of the ASAP and PSAP complexes which bind RNA in a sequence-independent manner and are proposed to be recruited to the EJC prior to or during the splicing process and to regulate specific excision of introns in specific transcription subsets. The ASAP complex can inhibit mRNA processing during in vitro splicing reactions. The ASAP complex promotes apoptosis and is disassembled after induction of apoptosis. Involved in the splicing modulation of BCL2L1/Bcl-X (and probably other apoptotic genes); specifically inhibits the formation of proapoptotic isoforms such as Bcl-X(S); the activity is different from the established EJC assembly and function.
Histone deacetylase complex subunit SAP30 (SAP30, UniProt O75446). Involved in the functional recruitment of the Sin3-histone deacetylase complex (HDAC) to a specific subset of N-CoR corepressor complexes. Capable of transcription repression by N-CoR. Active in deacetylating core histone octamers (when in a complex) but inactive in deacetylating nucleosomal histones.
Paired amphipathic helix protein Sin3a (SIN3A, UniProt Q96ST3). Acts as a transcriptional repressor. Corepressor for REST. Interacts with MXI1 to repress MYC responsive genes and antagonize MYC oncogenic activities. Also interacts with MXD1-MAX heterodimers to repress transcription by tethering SIN3A to DNA. Acts cooperatively with OGT to repress transcription in parallel with histone deacetylation. Involved in he control of the circadian rhythms. Required for the transcriptional repression of circadian target genes, such as PER1, mediated by the large PER complex through histone deacetylation.